The Animal Macoilin Regulator of Ion Channels (Macoilin) Family (TC 8.A.38)

Transporter Classification Database family. Class 8: Accessory Factors Involved in Transport; subclass 8.A: Auxiliary transport proteins. 2 transport systems.

8.A.38.1.1  Macoilin
Example: Macoilin of Homo sapiens (Q8N5G2) [Animals]
Protein: MACO1 (Q8N5G2) - Macoilin - Homo sapiens (Human) - 4 TMS - Nucleus membrane / Multi-pass membrane protein
PMIDs: 14702039, 16710414, 15489334, 19007248, 18669648, 19369195, 19690332
Pfam: PF09726

8.A.38.1.2  Macoilin
Example: Macoilin of Caenorhabditis elegans (P91193) [Animals]
Protein: maco-1 (P91193) - Macoilin - Caenorhabditis elegans - 5 TMS
PMIDs: 9851916
Pfam: PF09726